Anthocyanin biosynthetic pathway in kiwifruit
Chalcone Synthase-Encoding AeCHS is Involved in Normal Petal Coloration in Actinidia eriantha. Yukuo Li, et al. Genes (Basel). 2019 Dec;10(12):949. PMC6947247, F1

Anthocyanin biosynthetic pathway in kiwifruit. PAL, phenylalanine ammonia-lyase; C4H, trans-cinnamate 4-hydroxylase; 4CL, 4-coumarate: CoA ligase; CHS, chalcone synthase; CHI, chalcone isomerase; F3H, flavanone 3-hydroxylase; F3′H, flavonoid 3′-hydroxylase; F3′5′H, flavonoid 3′,5′-hydroxylase; DFR, dihydroflavonol 4-reductase; LDOX, leucoanthocyanidin dioxygenase; UFGT, flavonoid 3-O-galactosyl transferase; UFGGT, flavonoid 3-O-galactoside-xylosyl transferase; FLS, flavonol synthase; LAR, leucoanthocyanidin reductase; ANR, anthocyanidin reductase.

Possible Homo sapiens genes, matched automatically to the figure's text: LYST, CHRDL1, PTPRF
